Organism: Homo sapiens

Regulation collected from pathway and interaction resources:
Signalling regulators without a cited paper, each activates [this gene product]: EEF2K, RPS6KB1 [Wang]
Binding partners, no direction known: NXT1 [HINT, HPRD, HuRI, IntAct, SPIKE; PMID 33961781, 34133714, 11073998, 16189514, 19060904, 25416956, 31515488, 32296183]; NXT2 [HINT, HPRD, HuRI, IntAct, SPIKE; PMID 33961781, 11073998, 16189514, 21516116, 25416956, 31515488, 32296183]

Intercellular roles and location: intracellular

Target: NXF3
Identifier: Q9H4D5
Protein name: Nuclear RNA export factor 3